Text mining of the figure suggests these Homo sapiens genes: SLC2A4, TGFB1, TGFB3, TGFB2, MCTS1

Caption: Effects of acidosis on insulin sensitivity and release. Low extracellular pH may interfere with insulin sensitivity and release in different ways. (a) Acidosis switches the cellular metabolism from glycolysis to other metabolic pathways, like glutamine metabolism via the Sirtuin 1 (SIRT-1) deacetylase activity that deacetylates hypoxia-inducible factor (HIF) proteins, or via the inhibition of the expression of glycolytic enzymes or through the increase of monocarboxylate transporter MCT1/MCT4 pathway; (b) acidosis induces the transcription and the protein expression of TGF-β that, in turn, inhibits insulin release at the systemic level; (c) acidosis reduces at least 40% the binding affinity between insulin and IR; (d) acidosis interferes with the recycling process of both IR and insulin, by modifying the lysosome intraluminal pH and the number of lysosomes (blue arrow, the route of protons, black arrows, the route of insulin/IR complexes; T-bar, inhibition).
Paper: The Effects of Systemic and Local Acidosis on Insulin Resistance and Signaling. Nicola Baldini, et al. Int J Mol Sci. 2019 Jan;20(1):126. PMC6337415, Figure 2
Pathway figure: Effects of acidosis on insulin sensitivity and release
